MNXR202208: reaction in the MetaNetX namespace

Reaction: 9-hydroxy-octadecanoate + 1,2,3-tri-(9Z,12Z)-octadecadienoylglycerol = 9-(9Z,12Z-octadecadienoyloxy)-octadecanoate + 2,3-di-(9Z,12Z)-octadecadienoyl-sn-glycerol
Mass and charge balanced.
Compounds:
- 9-hydroxy-octadecanoate (MNXM104659; chebi:136286), C18H35O3, charge -1, SMILES CCCCCCCCCC(O)CCCCCCCC(=O)[O-]
- 1,2,3-tri-(9Z,12Z)-octadecadienoylglycerol (MNXM85813; chebi:75844), C57H98O6, charge 0, SMILES CCCCC/C=C\C/C=C\CCCCCCCC(=O)OCC(COC(=O)CCCCCCC/C=C\C/C=C\CCCCC)OC(=O)CCCCCCC/C=C\C/C=C\CCCCC
- 9-(9Z,12Z-octadecadienoyloxy)-octadecanoate (MNXM1378631; chebi:194142), C36H65O4, charge -1, SMILES CCCCC/C=C\C/C=C\CCCCCCCC(=O)OC(CCCCCCCCC)CCCCCCCC(=O)[O-]
- 2,3-di-(9Z,12Z)-octadecadienoyl-sn-glycerol (MNXM146877; chebi:75854), C39H68O5, charge 0, SMILES CCCCC/C=C\C/C=C\CCCCCCCC(=O)OC[C@@H](CO)OC(=O)CCCCCCC/C=C\C/C=C\CCCCC

The same reaction in each source database:
- Rhea 75023: 1,2,3-tri-(9Z,12Z)-octadecadienoylglycerol + 9-hydroxy-octadecanoate = 2,3-di-(9Z,12Z)-octadecadienoyl-sn-glycerol + 9-(9Z,12Z-octadecadienoyloxy)-octadecanoate
